Fatty Acid Metabolism in Mycobacterium tuberculosis H37Rv
Subsystem of OptFlux repository model iNJ661m, a genome-scale metabolic model of Mycobacterium tuberculosis H37Rv. It holds 90 reactions and 54 genes.

- D-Arabinose + 5 decaprenylphosphoryl-beta-D-arabinofuranose => 5 E-E-E-E-E-E-E-Z-Z-decaprenyl-phosphate + hexa-arabinofuranoside in the cytoplasm. hexa arabinofuranoside synthesis, no gene assigned.
- H + Malonyl-CoA => Acetyl-CoA + CO2 in the cytoplasm. Malonyl CoA Decarboxylase cytoplasmic (EC 4.1.1.9), encoded by mbtK [Rv1347c].
- Acetyl-CoA + 8 H + 3 Malonyl-CoA + 6 Nicotinamide-adenine-dinucleotide-phosphate-reduced => 3 CO2 + 4 Coenzyme-A + 2 H2O + 6 Nicotinamide-adenine-dinucleotide-phosphate + octanoate-n-C80 in the cytoplasm. fatty acid synthase n C80  lumped reaction (EC 2.3.1.85), encoded by fabG2 [Rv1350] and fas [Rv2524c] and inhA [Rv1484] and pks15 [Rv2947c].
- Coenzyme-A + H + hexacosanoate-n-C260 => H2O + Hexacosanoyl-CoA-n-C260CoA in the cytoplasm. Hexanoic Acid CoA Ligase, encoded by accD5 [Rv3280].
- CO2 + Hexacosanoyl-CoA-n-C260CoA => carboxy-hexacosanoyl-CoA + H2O in the cytoplasm. Acyl CoA Carboxylase, encoded by accD5 [Rv3280].
- carboxy-hexacosanoyl-CoA + 2 H2O + cyclopropanated-alpha-meroacid-AMP-2-cyclopropane-rings => AMP + CO2 + Coenzyme-A + 2 H + mycolate-2-cyclopropanated-rings in the cytoplasm. Mycolic Acid Condensation, encoded by pks13 [Rv3800c].
- ATP + Coenzyme-A + tetradecanoate-n-C140 <=> AMP + Diphosphate + Tetradecanoyl-CoA-n-C140CoA in the cytoplasm. fatty acid CoA ligase tetradecanoate, encoded by fadD23 [Rv3826] or fadD24 [Rv1529].
- H2O + Tetradecanoyl-CoA-n-C140CoA => Coenzyme-A + H + tetradecanoate-n-C140 in the cytoplasm. fatty acid CoA thioesterase tetradecanoate (EC 3.1.2.2), encoded by tesB1 [Rv1618].
- ATP + Coenzyme-A + Hexadecanoate-n-C160 <=> AMP + Palmitoyl-CoA-n-C160CoA + Diphosphate in the cytoplasm. fatty acid CoA ligase hexadecanoate (EC 6.2.1.3), encoded by fadD23 [Rv3826] or fadD24 [Rv1529] or fadD21 [Rv1185c] or fadD9 [Rv2590].
- H + Nicotinamide-adenine-dinucleotide-phosphate-reduced + O2 + Palmitoyl-CoA-n-C160CoA => 2 H2O + Hexadecenoyl-CoA-n-C161CoA + Nicotinamide-adenine-dinucleotide-phosphate in the cytoplasm. Palmitoyl CoA desaturase n C160CoA  n C161CoA (EC 1.14.19.1), encoded by desA3 [Rv3229c].
- ATP + Coenzyme-A + Hexadecenoate-n-C161 <=> AMP + Hexadecenoyl-CoA-n-C161CoA + Diphosphate in the cytoplasm. fatty acid CoA ligase hexadecenoate, encoded by fadD23 [Rv3826] or fadD24 [Rv1529].
- H2O + Palmitoyl-CoA-n-C160CoA => Coenzyme-A + H + Hexadecanoate-n-C160 in the cytoplasm. fatty acid CoA thioesterase hexadecanoate (EC 3.1.2.2, 3.1.2.22), encoded by tesB1 [Rv1618].
- ATP + Coenzyme-A + octadecanoate-n-C180 <=> AMP + Diphosphate + Stearoyl-CoA-n-C180CoA in the cytoplasm. fatty acid CoA ligase octadecanoate (EC 6.2.1.3), encoded by fadD23 [Rv3826] or fadD24 [Rv1529].
- H + Nicotinamide-adenine-dinucleotide-phosphate-reduced + O2 + Stearoyl-CoA-n-C180CoA => 2 H2O + Nicotinamide-adenine-dinucleotide-phosphate + Octadecenoyl-CoA-n-C181CoA in the cytoplasm. stearoyl CoA desaturase n C180CoA  n C181CoA (EC 1.14.19.1), encoded by desA2 [Rv1094] or desA1 [Rv0824c].
- ATP + Coenzyme-A + octadecenoate-n-C181 <=> AMP + Octadecenoyl-CoA-n-C181CoA + Diphosphate in the cytoplasm. fatty acid CoA ligase octadecenoate, encoded by tesB1 [Rv1618] or fadD23 [Rv3826] or fadD24 [Rv1529].
- H2O + Stearoyl-CoA-n-C180CoA => Coenzyme-A + H + octadecanoate-n-C180 in the cytoplasm. fatty acid CoA thioesterase octadecanoate (EC 3.1.2.2), encoded by tesB1 [Rv1618].
- ATP + Coenzyme-A + octanoate-n-C80 <=> AMP + Octanoyl-CoA-n-C80CoA + Diphosphate in the cytoplasm. fatty acid CoA ligase octanoate (EC 6.2.1.3), encoded by fadD23 [Rv3826] or fadD24 [Rv1529] or fadD21 [Rv1185c] or fadD9 [Rv2590].
- ATP + 7 Coenzyme-A + 6 Flavin-adenine-dinucleotide-oxidized + 6 H2O + 6 Nicotinamide-adenine-dinucleotide + tetradecanoate-n-C140 => 7 Acetyl-CoA + AMP + 6 Flavin-adenine-dinucleotide-reduced + 6 H + 6 Nicotinamide-adenine-dinucleotide-reduced + Diphosphate in the cytoplasm. Fatty acid oxidation tetradecanoate, encoded by (fadB2 [Rv0468] or fadB3 [Rv1715]) and Rv0859 and fadB [Rv0860] and fadA4 [Rv1323].
- ATP + 9 Coenzyme-A + 7 Flavin-adenine-dinucleotide-oxidized + 8 H2O + 8 Nicotinamide-adenine-dinucleotide + octadecenoate-n-C181 => 9 Acetyl-CoA + AMP + 7 Flavin-adenine-dinucleotide-reduced + 8 H + 8 Nicotinamide-adenine-dinucleotide-reduced + Diphosphate in the cytoplasm. Fatty acid oxidation octadecenoate, encoded by (fadB2 [Rv0468] or fadB3 [Rv1715]) and Rv0859 and fadB [Rv0860] and fadA4 [Rv1323].
- ATP + 8 Coenzyme-A + 6 Flavin-adenine-dinucleotide-oxidized + 7 H2O + Hexadecenoate-n-C161 + 7 Nicotinamide-adenine-dinucleotide => 8 Acetyl-CoA + AMP + 6 Flavin-adenine-dinucleotide-reduced + 7 H + 7 Nicotinamide-adenine-dinucleotide-reduced + Diphosphate in the cytoplasm. Fatty acid oxidation n C161, encoded by (fadB2 [Rv0468] or fadB3 [Rv1715]) and Rv0859 and fadB [Rv0860] and fadA4 [Rv1323].
- ATP + 8 Coenzyme-A + 7 Flavin-adenine-dinucleotide-oxidized + 7 H2O + Hexadecanoate-n-C160 + 7 Nicotinamide-adenine-dinucleotide => 8 Acetyl-CoA + AMP + 7 Flavin-adenine-dinucleotide-reduced + 7 H + 7 Nicotinamide-adenine-dinucleotide-reduced + Diphosphate in the cytoplasm. Fatty acid oxidation n C160, encoded by (fadB2 [Rv0468] or fadB3 [Rv1715]) and Rv0859 and fadB [Rv0860] and fadA4 [Rv1323].
- ATP + 9 Coenzyme-A + 8 Flavin-adenine-dinucleotide-oxidized + 8 H2O + 8 Nicotinamide-adenine-dinucleotide + octadecanoate-n-C180 => 9 Acetyl-CoA + AMP + 8 Flavin-adenine-dinucleotide-reduced + 8 H + 8 Nicotinamide-adenine-dinucleotide-reduced + Diphosphate in the cytoplasm. Fatty acid oxidation octadecanoate, encoded by (fadB2 [Rv0468] or fadB3 [Rv1715]) and Rv0859 and fadB [Rv0860] and fadA4 [Rv1323].
- acyl-carrier-protein + Malonyl-CoA <=> Coenzyme-A + Malonyl-acyl-carrier-protein in the cytoplasm. Malonyl CoA ACP transacylase (EC 2.3.1.-, 2.3.1.0, 2.3.1.39), encoded by fabD [Rv2243] or fabD2 [Rv0649].
- acyl-carrier-protein + phenol-palmitic-coenzyme-A <=> Coenzyme-A + phenol-palmitic-acid-ACP in the cytoplasm. transacylase, no gene assigned.
- 33 H + hexacosanoate-n-C260 + 12 Malonyl-acyl-carrier-protein + 24 Nicotinamide-adenine-dinucleotide-phosphate-reduced => 11 acyl-carrier-protein + 12 CO2 + 13 H2O + alpha-meroacid-ACP + 24 Nicotinamide-adenine-dinucleotide-phosphate in the cytoplasm. mycolic acid synthase C50, encoded by (fabG1 [Rv1483] and kasA [Rv2245] and kasB [Rv2246]) or (fcoT [Rv0098] and kasA [Rv2245] and kasB [Rv2246]).
- acyl-carrier-protein + ATP + 10-methylstearic-acid => AMP + 10methyl-stearyoyl-ACP + Diphosphate in the cytoplasm. acyl acyl carrier protein synthetase  tuberculostearic acid, encoded by Rv3815c.
- 1-hexadecanoyl-sn-glycerol-3-phosphate + 10methyl-stearyoyl-ACP => acyl-carrier-protein + 1-2-sn-glycerol-3-phosphate in the cytoplasm. 1 hexadecanoyl sn glycerol 3 phosphate O acyltransferase, encoded by Rv2182c or plsC [Rv2483c].
- acyl-carrier-protein + ATP + Hexadecanoate-n-C160 => AMP + Palmitoyl-ACP-n-C160ACP + Diphosphate in the cytoplasm. acyl acyl carrier protein synthetase  n C160 (EC 6.2.1.20), no gene assigned.
- 1-hexadecanoyl-sn-glycerol-3-phosphate + Palmitoyl-ACP-n-C160ACP => acyl-carrier-protein + 1-2-dihexadecanoyl-sn-glycerol-3-phosphate in the cytoplasm. 1 hexadecanoyl sn glycerol 3 phosphate O acyltransferase n C160 (EC 2.3.1.51), encoded by Rv2182c or plsC [Rv2483c].
- CTP + H + 1-2-dihexadecanoyl-sn-glycerol-3-phosphate => CDP-1-2-dihexadecanoylglycerol + Diphosphate in the cytoplasm. CDP diacylglycerol synthetase n C160 (EC 2.7.7.41), encoded by cdsA [Rv2881c].
- CDP-1-2-dihexadecanoylglycerol + Glycerol-3-phosphate => CMP + H + Phosphatidylglycerophosphate-dihexadecanoyl-n-C160 in the cytoplasm. Phosphatidylglycerol synthase n C160 (EC 2.7.8.5), encoded by pgsA2 [Rv1822] or pgsA3 [Rv2746c].
- CDP-1-2-dihexadecanoylglycerol + L-Serine => CMP + H + phosphatidylserine-dihexadecanoyl-n-C160 in the cytoplasm. Phosphatidylserine syntase n C160 (EC 2.7.8.8), encoded by pssA [Rv0436c].
- H + phosphatidylserine-dihexadecanoyl-n-C160 => CO2 + phosphatidylethanolamine-dihexadecanoyl-n-C160 in the cytoplasm. Phosphatidylserine decarboxylase n C160 (EC 4.1.1.65), encoded by psd [Rv0437c].
- H2O + phosphatidylethanolamine-dihexadecanoyl-n-C160 => 2-Acyl-sn-glycero-3-phosphoethanolamine-n-C160 + H + Hexadecanoate-n-C160 in the cytoplasm. Phospholipase A1 phosphatidylethanolamine n C160 (EC 3.1.1.32), no gene assigned.
- 2-Acyl-sn-glycero-3-phosphoethanolamine-n-C160 + ATP + Hexadecanoate-n-C160 => AMP + phosphatidylethanolamine-dihexadecanoyl-n-C160 + Diphosphate in the cytoplasm. 2 acyl glycerophospho ethanolamine acyltransferase n C160 (EC 2.3.1.40), no gene assigned.
- 2-Acyl-sn-glycero-3-phosphoethanolamine-n-C160 + H2O => sn-Glycero-3-phosphoethanolamine + H + Hexadecanoate-n-C160 in the cytoplasm. Lysophospholipase L2 2 acylglycerophosphoethanolamine n C160 (EC 3.1.1.5), encoded by Rv0183.
- sn-Glycero-3-phosphoethanolamine + H2O => Ethanolamine + Glycerol-3-phosphate + H in the cytoplasm. Glycerophosphodiester phosphodiesterase Glycerophosphoethanolamine (EC 3.1.4.2, 3.1.4.46), encoded by glpQ2 [Rv0317c] or glpQ1 [Rv3842c].
- Glycerol-3-phosphate + Palmitoyl-ACP-n-C160ACP => 1-hexadecanoyl-sn-glycerol-3-phosphate + acyl-carrier-protein in the cytoplasm. glycerol 3 phosphate acyltransferase C160 (EC 2.3.1.15), encoded by plsB1 [Rv1551].
- Glycerol-3-phosphate + 10methyl-stearyoyl-ACP => 1-Acyl-sn-glycerol-3-phosphate-branched-C190 + acyl-carrier-protein in the cytoplasm. glycerol 3 phosphate acyltransferase C190, encoded by plsB1 [Rv1551].
- 1-Acyl-sn-glycerol-3-phosphate-branched-C190 + 10methyl-stearyoyl-ACP => acyl-carrier-protein + 1-2-sn-glycerol-3-phosphate in the cytoplasm. 1 hexadecanoyl sn glycerol 3 phosphate O acyltransferase, encoded by plsC [Rv2483c] or Rv2182c.
- 3 H + Hexadecanoate-n-C160 + Malonyl-CoA + 2 Nicotinamide-adenine-dinucleotide-phosphate-reduced => CO2 + Coenzyme-A + H2O + 2 Nicotinamide-adenine-dinucleotide-phosphate + octadecanoate-n-C180 in the cytoplasm. fatty acid synthase n C180 (EC 2.3.1.85), encoded by fabG2 [Rv1350] and fas [Rv2524c] and inhA [Rv1484] and pks15 [Rv2947c].
- 2-Acyl-sn-glycero-3-phosphoethanolamine-n-C180 + ATP + octadecanoate-n-C180 => AMP + phosphatidylethanolamine-dioctadecanoyl-n-C180 + Diphosphate in the cytoplasm. 2 acyl glycerophospho ethanolamine acyltransferase n C180 (EC 2.3.1.40), no gene assigned.
- H2O + phosphatidylethanolamine-dioctadecanoyl-n-C180 => 2-Acyl-sn-glycero-3-phosphoethanolamine-n-C180 + H + octadecanoate-n-C180 in the cytoplasm. Phospholipase A1 phosphatidylethanolamine n C180 (EC 3.1.1.32), no gene assigned.
- 2-Acyl-sn-glycero-3-phosphoethanolamine-n-C180 + H2O => sn-Glycero-3-phosphoethanolamine + H + octadecanoate-n-C180 in the cytoplasm. Lysophospholipase L2 2 acylglycerophosphoethanolamine n C180 (EC 3.1.1.5), encoded by Rv0183.
- 3 H + Malonyl-CoA + 2 Nicotinamide-adenine-dinucleotide-phosphate-reduced + octadecanoate-n-C180 => Arachidic-acid + CO2 + Coenzyme-A + H2O + 2 Nicotinamide-adenine-dinucleotide-phosphate in the cytoplasm. fatty acid synthase n C200, encoded by fabG2 [Rv1350] and fas [Rv2524c] and inhA [Rv1484] and pks15 [Rv2947c].
- 9 H + 3 Malonyl-CoA + 6 Nicotinamide-adenine-dinucleotide-phosphate-reduced + octadecanoate-n-C180 => 3 CO2 + 3 Coenzyme-A + 3 H2O + 6 Nicotinamide-adenine-dinucleotide-phosphate + tetracosanoate-n-C240 in the cytoplasm. fatty acid synthase n C240  lumped reaction, encoded by fabG2 [Rv1350] and fas [Rv2524c] and inhA [Rv1484] and pks15 [Rv2947c].
- 3 H + Malonyl-CoA + 2 Nicotinamide-adenine-dinucleotide-phosphate-reduced + tetracosanoate-n-C240 => CO2 + Coenzyme-A + H2O + hexacosanoate-n-C260 + 2 Nicotinamide-adenine-dinucleotide-phosphate in the cytoplasm. fatty acid synthase n C260, encoded by fabG2 [Rv1350] and fas [Rv2524c] and inhA [Rv1484] and pks15 [Rv2947c].
- 42 H + hexacosanoate-n-C260 + 15 Malonyl-acyl-carrier-protein + 30 Nicotinamide-adenine-dinucleotide-phosphate-reduced => 14 acyl-carrier-protein + 15 CO2 + 16 H2O + methoxy-meroacid-ACP + 30 Nicotinamide-adenine-dinucleotide-phosphate in the cytoplasm. mycolic acid synthase C56, encoded by (fabG1 [Rv1483] and kasA [Rv2245] and kasB [Rv2246]) or (fcoT [Rv0098] and kasA [Rv2245] and kasB [Rv2246]).
- S-Adenosyl-L-methionine + methoxy-meroacid-ACP => S-Adenosyl-L-homocysteine + H + cyclopropanated-methoxy-meroacid-ACP-1-cyclopropane-ring in the cytoplasm. Mycolic Acid Cyclopropanation, encoded by pcaA [Rv0470c].
- S-Adenosyl-L-methionine + cyclopropanated-methoxy-meroacid-ACP-1-cyclopropane-ring => S-Adenosyl-L-homocysteine + H + cyclopropanated-methoxy-meroacid-ACP-2-cyclopropane-rings in the cytoplasm. Mycolic Acid Cyclopropanation, encoded by mmaA2 [Rv0644c].
- AMP + H + cyclopropanated-methoxy-meroacid-ACP-2-cyclopropane-rings => acyl-carrier-protein + cyclopropanated-methoxy-meroacid-AMP-2-cyclopropane-rings in the cytoplasm. Fatty Acid Ligase AMP mycolic acid, encoded by fadD32 [Rv3801c].
- carboxy-hexacosanoyl-CoA + 2 H2O + cyclopropanated-methoxy-meroacid-AMP-2-cyclopropane-rings => AMP + CO2 + Coenzyme-A + 2 H + methoxy-mycolate-2-cyclopropanated-rings in the cytoplasm. Mycolic Acid Condensation, encoded by pks13 [Rv3800c].
- methoxy-mycolate-2-cyclopropanated-rings => mycolate-compounds-all in the cytoplasm. mycolic acid conglomeration flux, no gene assigned.
- S-Adenosyl-L-methionine + H2O + methoxy-meroacid-ACP => S-Adenosyl-L-homocysteine + H + methyl-hydroxy-methoxy-meroacid-ACP in the cytoplasm. Mycolic Acid Methyl Hydroxyl Addition, encoded by mmaA2 [Rv0644c] or mmaA4 [Rv0642c] or mmaA1 [Rv0645c] or cmaA2 [Rv0503c].
- S-Adenosyl-L-methionine + methyl-hydroxy-methoxy-meroacid-ACP => S-Adenosyl-L-homocysteine + H + cyclopropanated-methyl-hydroxy-methoxy-meroacid-ACP-1-cyclopropane-ring in the cytoplasm. Mycolic Acid Cyclopropanation, encoded by cmaA2 [Rv0503c] or mmaA2 [Rv0644c].
- AMP + H + cyclopropanated-methyl-hydroxy-methoxy-meroacid-ACP-1-cyclopropane-ring => acyl-carrier-protein + cyclopropanated-methyl-hydroxy-methoxy-meroacid-AMP-1-cyclopropane-ring in the cytoplasm. Fatty Acid Ligase AMP mycolic acid, encoded by fadD32 [Rv3801c].
- carboxy-hexacosanoyl-CoA + 2 H2O + cyclopropanated-methyl-hydroxy-methoxy-meroacid-AMP-1-cyclopropane-ring => AMP + CO2 + Coenzyme-A + 2 H + methoxy-mycolate-1-cyclopropanated-ring in the cytoplasm. Mycolic Acid Condensation, encoded by pks13 [Rv3800c].
- methoxy-mycolate-1-cyclopropanated-ring => mycolate-compounds-all in the cytoplasm. mycolic acid conglomeration flux, no gene assigned.
- 47 H + hexacosanoate-n-C260 + 16 Malonyl-acyl-carrier-protein + 30 Nicotinamide-adenine-dinucleotide-phosphate-reduced => 15 acyl-carrier-protein + 16 CO2 + 17 H2O + keto-meroacid-ACP + 30 Nicotinamide-adenine-dinucleotide-phosphate in the cytoplasm. mycolic acid synthase C58, encoded by (fabG1 [Rv1483] and kasA [Rv2245] and kasB [Rv2246]) or (fcoT [Rv0098] and kasA [Rv2245] and kasB [Rv2246]).
- S-Adenosyl-L-methionine + keto-meroacid-ACP => S-Adenosyl-L-homocysteine + H + cyclopropanated-keto-meroacid-ACP-1-cyclopropane-ring in the cytoplasm. Mycolic Acid Cyclopropanation, encoded by pcaA [Rv0470c].
- S-Adenosyl-L-methionine + cyclopropanated-keto-meroacid-ACP-1-cyclopropane-ring => S-Adenosyl-L-homocysteine + H + cyclopropanated-keto-meroacid-ACP-2-cyclopropane-rings in the cytoplasm. Mycolic Acid Cyclopropanation, encoded by mmaA2 [Rv0644c].
- AMP + H + cyclopropanated-keto-meroacid-ACP-2-cyclopropane-rings => acyl-carrier-protein + cyclopropanated-keto-meroacid-AMP-2-cyclopropane-rings in the cytoplasm. Fatty Acid Ligase AMP mycolic acid, encoded by fadD32 [Rv3801c].
- carboxy-hexacosanoyl-CoA + 2 H2O + cyclopropanated-keto-meroacid-AMP-2-cyclopropane-rings => AMP + CO2 + Coenzyme-A + 2 H + keto-mycolate-2-cyclopropanated-rings in the cytoplasm. Mycolic Acid Condensation, encoded by pks13 [Rv3800c].
- keto-mycolate-2-cyclopropanated-rings => mycolate-compounds-all in the cytoplasm. mycolic acid conglomeration flux, no gene assigned.
- S-Adenosyl-L-methionine + H2O + keto-meroacid-ACP => S-Adenosyl-L-homocysteine + H + methyl-hydroxy-keto-meroacid-ACP-1-cyclopropane-ring in the cytoplasm. Mycolic Acid Methyl Hydroxyl Addition, encoded by mmaA2 [Rv0644c] or mmaA4 [Rv0642c] or cmaA2 [Rv0503c] or mmaA1 [Rv0645c].
- S-Adenosyl-L-methionine + methyl-hydroxy-keto-meroacid-ACP-1-cyclopropane-ring => S-Adenosyl-L-homocysteine + H + cyclopropanated-methyl-hydroxy-keto-meroacid-ACP-1-cyclopropane-ring in the cytoplasm. Mycolic Acid Cyclopropanation, encoded by mmaA2 [Rv0644c] or cmaA2 [Rv0503c].
- AMP + H + cyclopropanated-methyl-hydroxy-keto-meroacid-ACP-1-cyclopropane-ring => acyl-carrier-protein + cyclopropanated-methyl-hydroxy-keto-meroacid-AMP-1-cyclopropane-ring in the cytoplasm. Fatty Acid Ligase AMP mycolic acid, encoded by fadD32 [Rv3801c].
- carboxy-hexacosanoyl-CoA + 2 H2O + cyclopropanated-methyl-hydroxy-keto-meroacid-AMP-1-cyclopropane-ring => AMP + CO2 + Coenzyme-A + 2 H + keto-mycolate-1-cyclopropanated-rings in the cytoplasm. Mycolic Acid Condensation, encoded by pks13 [Rv3800c].
- keto-mycolate-1-cyclopropanated-rings => mycolate-compounds-all in the cytoplasm. mycolic acid conglomeration flux, no gene assigned.
- 4 H + Hexadecanoate-n-C160 + Malonyl-CoA + 3 Nicotinamide-adenine-dinucleotide-phosphate-reduced + O2 => CO2 + Coenzyme-A + 3 H2O + 3 Nicotinamide-adenine-dinucleotide-phosphate + octadecenoate-n-C181 in the cytoplasm. fatty acid synthase n C181, encoded by fabG2 [Rv1350] and fas [Rv2524c] and inhA [Rv1484] and pks15 [Rv2947c].
- H2O + 1-2-dihexadecanoyl-sn-glycerol-3-phosphate => 1-2-Diacyl-sn-glycerol-dihexadecanoyl-n-C160 + Phosphate in the cytoplasm. Phosphatidate phosphatase n C160 (EC 3.1.3.4), encoded by Rv1755c.
- 1-2-Diacyl-sn-glycerol-dihexadecanoyl-n-C160 + ATP => ADP + H + 1-2-dihexadecanoyl-sn-glycerol-3-phosphate in the cytoplasm. diacylglycerol kinase n C160 (EC 2.7.1.107), encoded by Rv0499.
- S-Adenosyl-L-methionine + alpha-meroacid-ACP => S-Adenosyl-L-homocysteine + H + cyclopropanated-alpha-meroacid-ACP-1-cyclopropane-ring in the cytoplasm. Mycolic Acid Cyclopropanation, encoded by pcaA [Rv0470c].
- S-Adenosyl-L-methionine + cyclopropanated-alpha-meroacid-ACP-1-cyclopropane-ring => S-Adenosyl-L-homocysteine + H + cyclopropanated-alpha-meroacid-ACP-2-cyclopropane-rings in the cytoplasm. Mycolic Acid Cyclopropanation, encoded by mmaA2 [Rv0644c].
- AMP + H + cyclopropanated-alpha-meroacid-ACP-2-cyclopropane-rings => acyl-carrier-protein + cyclopropanated-alpha-meroacid-AMP-2-cyclopropane-rings in the cytoplasm. Fatty Acid Ligase AMP mycolic acid, encoded by fadD32 [Rv3801c].
- 3 H + Malonyl-CoA + 2 Nicotinamide-adenine-dinucleotide-phosphate-reduced + tetradecanoate-n-C140 => CO2 + Coenzyme-A + H2O + Hexadecanoate-n-C160 + 2 Nicotinamide-adenine-dinucleotide-phosphate in the cytoplasm. fatty acid synthase n C160 (EC 2.3.1.85), encoded by fabG2 [Rv1350] and fas [Rv2524c] and inhA [Rv1484] and pks15 [Rv2947c].
- 4 H + Malonyl-CoA + 3 Nicotinamide-adenine-dinucleotide-phosphate-reduced + O2 + tetradecanoate-n-C140 => CO2 + Coenzyme-A + 3 H2O + Hexadecenoate-n-C161 + 3 Nicotinamide-adenine-dinucleotide-phosphate in the cytoplasm. fatty acid synthase n C161, encoded by fabG2 [Rv1350] and fas [Rv2524c] and inhA [Rv1484] and pks15 [Rv2947c].
- mycolate-2-cyclopropanated-rings => mycolate-compounds-all in the cytoplasm. mycolic acid conglomeration flux, no gene assigned.
- 3 H + Malonyl-CoA + 2 Nicotinamide-adenine-dinucleotide-phosphate-reduced + octanoate-n-C80 => CO2 + Coenzyme-A + Decanoate-n-C100 + H2O + 2 Nicotinamide-adenine-dinucleotide-phosphate in the cytoplasm. fatty acid synthase n C100 (EC 2.3.1.85), encoded by fabG2 [Rv1350] and fas [Rv2524c] and inhA [Rv1484] and pks15 [Rv2947c].
- Decanoate-n-C100 + 3 H + Malonyl-CoA + 2 Nicotinamide-adenine-dinucleotide-phosphate-reduced => CO2 + Coenzyme-A + Dodecanoate-n-C120 + H2O + 2 Nicotinamide-adenine-dinucleotide-phosphate in the cytoplasm. fatty acid synthase n C120 (EC 2.3.1.85), encoded by fabG2 [Rv1350] and fas [Rv2524c] and inhA [Rv1484] and pks15 [Rv2947c].
- Dodecanoate-n-C120 + 3 H + Malonyl-CoA + 2 Nicotinamide-adenine-dinucleotide-phosphate-reduced => CO2 + Coenzyme-A + H2O + 2 Nicotinamide-adenine-dinucleotide-phosphate + tetradecanoate-n-C140 in the cytoplasm. fatty acid synthase n C140 (EC 2.3.1.85), encoded by fabH [Rv0533c] or (fabG2 [Rv1350] and fas [Rv2524c] and inhA [Rv1484] and pks15 [Rv2947c]).
- Succinyl-CoA => R-Methylmalonyl-CoA in the cytoplasm. Methylmalonyl CoA mutase, encoded by mutA [Rv1492] and mutB [Rv1493].
- R-Methylmalonyl-CoA <=> S-Methylmalonyl-CoA in the cytoplasm. methylmalonyl CoA epimerase (EC 5.1.99.1), encoded by far [Rv0855].
- H + S-Methylmalonyl-CoA => CO2 + Propanoyl-CoA in the cytoplasm. Methylmalonyl CoA decarboxylase (EC 4.1.1.41, 4.1.1.9), no gene assigned.
- Acetoacetate + Succinyl-CoA <=> Acetoacetyl-CoA + Succinate in the cytoplasm. 3 oxoacid CoA transferase, encoded by scoB [Rv2503c] and scoA [Rv2504c].
- H2O + phosphatidyl-1D-myo-inositol => 1-2-Diacyl-sn-glycerol-dihexadecanoyl-n-C160 + H + 1D-myo-Inositol-1-phosphate in the cytoplasm. phospholipase C, encoded by Rv1755c.
- H2O + 1D-myo-Inositol-1-phosphate => myo-Inositol + Phosphate in the cytoplasm. myo inositol 1 phosphatase (EC 3.1.3.25), encoded by suhB [Rv2701c] or impA [Rv1604].
- CDP-1-2-dioctadecanoylglycerol + L-Serine => CMP + H + phosphatidylserine-dioctadecanoyl-n-C180 in the cytoplasm. Phosphatidylserine syntase n C180 (EC 2.7.8.8), encoded by pssA [Rv0436c].
- H + phosphatidylserine-dioctadecanoyl-n-C180 => CO2 + phosphatidylethanolamine-dioctadecanoyl-n-C180 in the cytoplasm. Phosphatidylserine decarboxylase n C180 (EC 4.1.1.65), encoded by psd [Rv0437c].
- D-Arabinose + 3 decaprenylphosphoryl-beta-D-arabinofuranose => 3 E-E-E-E-E-E-E-Z-Z-decaprenyl-phosphate + tetra-arabinofuranoside in the cytoplasm. tetra arabinofuranoside synthesis, no gene assigned.

Genes: Rv3815c, accD5, Rv2182c, plsC, Rv0499, cdsA, desA3, desA2, desA1, tesB1, fadD23, fadD24, fadD21, fadD9, fadD32, fadB2, fadB3, Rv0859, fadB, fadA4, fabG2, fas, inhA, pks15, fabH, plsB1, glpQ2, glpQ1, Rv0183, mbtK, fabD, fabD2, suhB, impA, far, mutA, mutB, pcaA, cmaA2, mmaA2, mmaA4, mmaA1, pks13, fabG1, kasA, kasB, fcoT, scoB, scoA, Rv1755c, pgsA2, pgsA3, psd, pssA